MNXR149873: alcohol dehydrogenase (NADP(+))

Reaction: an aldehyde + NADPH = NADP(+) + an alcohol
Not balanced or not checked.
EC numbers: 1.1.1.2 (alcohol dehydrogenase (NADP(+)))

The same reaction in each source database:
- MetaCyc ALCOHOL-DEHYDROGENASE-NADPORNOP+-RXN: an alcohol + NADP+ <=> an aldehyde + NADPH + H+
